Pathway: D-alanine degradation
Organism: Burkholderia orbicola (strain AU 1054)

Class: Amino-acid degradation

Sub-pathway: NH(3) and pyruvate from D-alanine
Step 1 of 1: D-amino acid dehydrogenase, gene dadA (Bcen_0585), UniProt Q1BY09, EC 1.4.99.-
  a D-alpha-amino acid + A + H2O = a 2-oxocarboxylate + AH2 + NH4(+) [RHEA:18125]
  Cofactors: FAD
